MNXR154444: 1-acylglycerol-3-phosphateO-acyl transferase1(C18:1,C18:1)

Reaction: Lysophosphatidic acid(plasmodium,C18:1) (MNXM1092558) + (9Z)-octadecenoyl-CoA (MNXM1364155) = Phosphatidic acid(plasmodium,C18:1,C18:1) (MNXM1093603) + CoA (MNXM727276)
Not balanced or not checked.
Compounds:
- Lysophosphatidic acid(plasmodium,C18:1) (MNXM1092558; biggM:alpa_pf_18_1)
- (9Z)-octadecenoyl-CoA (MNXM1364155; chebi:57387), C39H64N7O17P3S, charge -4, SMILES CCCCCCCC/C=C\CCCCCCCC(=O)SCCNC(=O)CCNC(=O)[C@H](O)C(C)(C)COP(=O)([O-])OP(=O)([O-])OC[C@H]1O[C@@H](N2C=NC3=C2N=CN=C3N)[C@H](O)[C@@H]1OP(=O)([O-])[O-]
- Phosphatidic acid(plasmodium,C18:1,C18:1) (MNXM1093603; biggM:pa_pf_18_1_18_1)
- CoA (MNXM727276; chebi:57287), C21H32N7O16P3S, charge -4, SMILES CC(C)(COP(=O)([O-])OP(=O)([O-])OC[C@H]1O[C@@H](N2C=NC3=C2N=CN=C3N)[C@H](O)[C@@H]1OP(=O)([O-])[O-])[C@@H](O)C(=O)NCCC(=O)NCCS

The same reaction in each source database:
- BiGG AGPAT1_18_1_18_5 (1-acylglycerol-3-phosphateO-acyl transferase1(C18:1,C18:1)): Coenzyme A + Phosphatidic acid(plasmodium,C18:1,C18:1) = Octadecenoyl-CoA (n-C18:1CoA) + Lysophosphatidic acid(plasmodium,C18:1)
